MNXR201462: reaction in the MetaNetX namespace

Reaction: D-galactose (MNXM1108176) [side 1] + 2 Na(+) (MNXM27) [side 1] = D-galactose (MNXM1108176) [side 2] + 2 Na(+) (MNXM27) [side 2]
Mass and charge balanced. Transport between compartments.

The same reaction in each source database:
- Rhea 70499: D-galactose(out) + 2 Na(+)(out) = D-galactose(in) + 2 Na(+)(in)
